3-Vinylbacteriochlorophyllide d (cpd19427) in ModelSEED biochemistry

formula C33H32MgN4O3, charge 0, mass 558.0; SMILES C=Cc1c(C)c2[n]3c1/C=C1\[NH2+]C(=Cc4c(C)c5c([n]4[Mg]3)C(=CC5=O)C3=N/C(=C\2)[C@@H](C)[C@@H]3CCC(=O)[O-])C(CC)=C1C; InChIKey NIRFYFWZFGHREG-QVSQPAQISA-N

KEGG C18157

Formed in:
- Chlorophyllide <=> 3-Vinylbacteriochlorophyllide d (rxn15931)
Consumed in:
- H2O + S-Adenosyl-L-methionine + 3-Vinylbacteriochlorophyllide d <=> S-Adenosyl-homocysteine + Bacteriochlorophyllide d (rxn15932)